Rivastigmine modifies the Alpha-secretase pathway and potentially early Alzheimer’s disease
Rivastigmine modifies the α-secretase pathway and potentially early Alzheimer’s disease. Balmiki Ray, et al. Transl Psychiatry. 2020;10:47. PMC7026402, F1

This report used four complementary materials and workflows to elucidate rivastigmine activity. a Interrelations of APP pathway metabolites and biomarkers (some are studied herein). Briefly, hAPP serves as substrate for several enzymes. Among these are the ADAM proteins, which begin as their proADAM protein counterparts, which are cleaved by Furin. hAPP is also cleaved by BACE1. The cleavages of hAPP produce the protein/peptide products sAPPα, sAPPβ, CTFα, and CTFβ. The total of sAPPα and sAPPβ, along with minor cleavage products, produce sAPPt. Cleavage of CTFα and CTFβ by γ-secretase complex produces P3 from CTFα, Aβ40 and Aβ42 from CTFβ, and AICD50 from both CTFα and CTFβ. In addition, the CTG assay assesses overall cell culture health. b Rat pheochromocytoma (PC12) cell cultures were neuronally differentiated with NGF and then treated with Rivatigmine and TAPI, alone and in combination in media. Conditioned media (CM) was collected and cells were harvested and lysed. Lysate was used to assess cell culture health by CTG, while CM was assayed for protein and peptide levels by western blot (WB) and ELISA. c Primary human brain (PHB) cultures were grown according to protocols developed in our laboratory. PHB cultures were treated with rivastigmine and TAPI, alone and in combination. CM was collected and cells harvested and lysed. Culture health was assessed by CTG, and both lysates and CM were used in western blots and ELISA. d Female 3 × Tg mice were grown to 6 months and injected IP with rivastigmine or saline. Hippocampus was harvested and lysed to use in western blots and ELISA. e Donated human autopsy brain tissue was collected from patients who had AD without drug treatment, AD with rivastigmine treatment, and non-AD subjects. Tissues were lysed and levels of peptides and proteins assayed by ELISA.
